# hsa-miR-650

Organism: Mus musculus
Source: miRTarBase
Content: experimentally tested microRNA to target interactions; genes are those of the organism named

Weak evidence from HITS-CLIP聽, PMID 24038734 (2):
Fut1, Cd99
